RHEA:12701: ribonucleoside-triphosphate reductase (thioredoxin)

Enzyme classification: EC 1.17.4.2, ribonucleoside-triphosphate reductase (thioredoxin)
Equation: a 2'-deoxyribonucleoside 5'-triphosphate + [thioredoxin]-disulfide + H2O = a ribonucleoside 5'-triphosphate + [thioredoxin]-dithiol
Left side:
- a 2'-deoxyribonucleoside 5'-triphosphate [2'-deoxyribonucleoside 5'-triphosphate(4−)]: CHEBI:61560; formula C5H8O12P3R, charge -4; SMILES *[C@H]1C[C@H](O)[C@@H](COP(=O)([O-])OP(=O)([O-])OP(=O)([O-])[O-])O1
- [thioredoxin]-disulfide: GENERIC:10700; reactive part L-cystine residue (CHEBI:50058, position n/n+3)
- H2O [water]: CHEBI:15377; formula H2O, charge 0; SMILES O
Right side:
- a ribonucleoside 5'-triphosphate [nucleoside 5'-triphoshate(4−)]: CHEBI:61557; formula C5H8O13P3R, charge -4; SMILES *[C@@H]1O[C@H](COP(=O)([O-])OP(=O)([O-])OP(=O)([O-])[O-])[C@@H](O)[C@H]1O
- [thioredoxin]-dithiol: GENERIC:10698; reactive part L-cysteine residue (CHEBI:29950, position n); reactive part L-cysteine residue (CHEBI:29950, position n+3)
Reaction SMILES (left to right): *[C@H]1C[C@H](O)[C@@H](COP(=O)([O-])OP(=O)([O-])OP(=O)([O-])[O-])O1.*N[C@@H](CSSC[C@H](N*)C(*)=O)C(*)=O.[H]O[H]>>*[C@@H]1O[C@H](COP(=O)([O-])OP(=O)([O-])OP(=O)([O-])[O-])[C@@H](O)[C@H]1O.*N[C@@H](CS)C(*)=O.*N[C@@H](CS)C(*)=O
Status: approved, chemically balanced.
Gene Ontology function: GO:0008998 ribonucleoside-triphosphate reductase (thioredoxin) activity
Cross-references: MetaCyc 1.17.4.2-RXN; KEGG R04315

Enzymes curated in Swiss-Prot (14 proteins, 14 organisms):
- Euglena gracilis: rnr, Adenosylcobalamin-dependent ribonucleoside-triphosphate reductase (Q2PDF6; experimental; PMID:16368684)
- Dictyostelium discoideum (Social amoeba): rtpR, Probable adenosylcobalamin-dependent ribonucleoside-triphosphate reductase (Q54CW7)
- Lacticaseibacillus paracasei (strain ATCC 334 / BCRC 17002 / CCUG 31169 / CIP 107868 / KCTC 3260 / NRRL B-441) (Lactobacillus paracasei): rtpR, Adenosylcobalamin-dependent ribonucleoside-triphosphate reductase (Q035U1)
- Lactobacillus acidophilus (strain ATCC 700396 / NCK56 / N2 / NCFM): rtpR, Adenosylcobalamin-dependent ribonucleoside-triphosphate reductase (Q5FMX8)
- Lactobacillus delbrueckii subsp. bulgaricus (strain ATCC 11842 / DSM 20081 / BCRC 10696 / JCM 1002 / NBRC 13953 / NCIMB 11778 / NCTC 12712 / WDCM 00102 / Lb 14): rtpR, Adenosylcobalamin-dependent ribonucleoside-triphosphate reductase (Q1G7W2)
- Lactobacillus delbrueckii subsp. bulgaricus (strain ATCC BAA-365 / Lb-18): rtpR, Adenosylcobalamin-dependent ribonucleoside-triphosphate reductase (Q04CQ7)
- Lactobacillus gasseri (strain ATCC 33323 / DSM 20243 / BCRC 14619 / CIP 102991 / JCM 1131 / KCTC 3163 / NCIMB 11718 / NCTC 13722 / AM63): rtpR, Adenosylcobalamin-dependent ribonucleoside-triphosphate reductase (Q041L3)
- Lactobacillus helveticus (strain DPC 4571): rtpR, Adenosylcobalamin-dependent ribonucleoside-triphosphate reductase (A8YW74)
- Lactobacillus leichmannii: rtpR, Adenosylcobalamin-dependent ribonucleoside-triphosphate reductase (Q59490)
- Levilactobacillus brevis (strain ATCC 367 / BCRC 12310 / CIP 105137 / JCM 1170 / LMG 11437 / NCIMB 947 / NCTC 947) (Lactobacillus brevis): rtpR, Adenosylcobalamin-dependent ribonucleoside-triphosphate reductase (Q03PB4)
- Mycobacterium phage Bxz2 (Mycobacteriophage Bxz2): 50, Putative adenosylcobalamin-dependent ribonucleoside-triphosphate reductase (Q857H2)
- Mycobacterium phage D29 (Mycobacteriophage D29): 50, Putative adenosylcobalamin-dependent ribonucleoside-triphosphate reductase (O64240)
- Mycobacterium phage L5 (Mycobacteriophage L5): 50, Putative adenosylcobalamin-dependent ribonucleoside-triphosphate reductase (Q05262)
- Nitratiruptor sp. (strain SB155-2): rtpR, Probable adenosylcobalamin-dependent ribonucleoside-triphosphate reductase (A6Q367)

Literature: PMID:5924645
